Insulin receptor recycling

Organism: Homo sapiens
Source: Reactome R-HSA-77387; GO: insulin receptor recycling (GO:0038020)

Parent pathway: Signaling by Insulin receptor

Triggered by acidification of the endosome, insulin dissociates from the receptor and is degraded. The receptor is dephosphorylated and re-integrated into the plasma membrane, ready to be activated again by the binding of insulin molecules.

Steps in order:

Reaction 1: ATP6AP1 binds V-ATPase
Vacuolar-type H+-ATPases (V-ATPases) are proton pumps that acidify intracellular cargos and deliver protons across the plasma membrane of many specialised cells. V-type proton ATPase subunit S1 (ATP6AP1) is thought to function as an accessory subunit of the V0 subcomplex of V-ATPase, facilitating acidification (Supek et al. 1994). Experiments with the mouse orthologue reveals a role for Atp6ap1 in osteoclast formation and function (Qin et al. 2011).
Inputs: ATP6AP1 + V-ATPase
Outputs: V-ATPase:ATP6AP1
Location: endosome membrane
Where:
  V-ATPase = complex of ATP6V0, ATP6V1
  ATP6V0 = complex of ATP6V0A, ATP6V0E, ATP6V0D, ATP6V0C hexamer, ATP6V0B
  ATP6V0A = any of ATP6V0A1, ATP6V0A2, ATP6V0A4, TCIRG1
  ATP6V0E = any of ATP6V0E1(2-81), ATP6V0E2
  ATP6V0D = any of ATP6V0D1, ATP6V0D2
  ATP6V0C hexamer = complex of 6 ATP6V0C
  ATP6V1 = complex of ATP6V1B trimer, ATP6V1H, ATP6V1C, ATP6V1E, ATP6V1F, ATP6V1D, ATP6V1A trimer, ATP6V1G dimer
  ATP6V1B trimer = complex of 3 ATP6V1B
  ATP6V1B = any of ATP6V1B1, ATP6V1B2
  ATP6V1C = any of ATP6V1C1, ATP6V1C2
  ATP6V1E = any of ATP6V1E1, ATP6V1E2
  ATP6V1A trimer = complex of 3 ATP6V1A
  ATP6V1G dimer = complex of 2 ATP6V1G
  ATP6V1G = any of ATP6V1G1, ATP6V1G2, ATP6V1G3
  V-ATPase:ATP6AP1 = complex of ATP6AP1, V-ATPase
Evidence (PubMed): 7929063, 22087256
Leads to: step 2

Reaction 2: Endosome acidification
The effect of the proton pump is to allow entry of [H+] ions into the lumen of the endosome. The net effect of this is to lower the pH of the lumen from pH 7.4 (the pH at the plasma membrane) to pH 6.0 (documented with studies using FITC-labeled insulin - a pH dependent fluorescence marker).
Inputs: H+ [cytosol]
Outputs: H+ [endosome lumen]
Catalyst: V-ATPase:ATP6AP1 [endosome membrane], proton transmembrane transporter activity
Evidence (PubMed): 9793760, 3061785, 8682206
Leads to: step 3

Reaction 3: Dissociation of insulin from insulin receptor
As the endosomal lumen acidifies the insulin dissociates from the insulin receptor making it available for degradation by the insulin degrading activity (IDA) present in the endosomal membrane.
Inputs: Insulin:p-6Y-insulin receptor [endosome membrane]
Outputs: p-6Y-insulin receptor [endosome membrane] + insulin [endosome lumen]
Where:
  Insulin:p-6Y-insulin receptor = complex of p-6Y-insulin receptor, insulin
  p-6Y-insulin receptor = complex of 2 p-6Y-INSR(763-1382), 2 INSR(28-758)
  p-6Y-INSR(763-1382): with O4'-phospho-L-tyrosine at 1185, O4'-phospho-L-tyrosine at 1189, O4'-phospho-L-tyrosine at 1190, O4'-phospho-L-tyrosine at 999, O4'-phospho-L-tyrosine at 1355, O4'-phospho-L-tyrosine at 1361
  insulin = complex of INS(90-110), INS(25-54)
Evidence (PubMed): 9793760, 3061785, 8682206
Follows, from another pathway: Internalisation of the insulin receptor (in Signaling by Insulin receptor)
Leads to: step 4, step 6

Reaction 4: Insulin receptor de-phosphorylation
Endosomal protein tyrosine phosphatases (PTPs) dephosphorylate the insulin receptor, which cannot rephosphorylate itself as insulin is removed leaving the receptor in its inactive conformation (Bevan et al. 1996; Drake & Posner 1998). The identity of these PTPs is not definitively established, but structural studies and studies of cell lines and gene-knockout mice indicate that PTPRF / LAR (Ahmed & Goldstein 1997) and PTPN1 / PTP1B (Li et al. 2005) are each capable of mediating this reaction.
The dephosphorylated receptor recycles to the plasma membrane.
Inputs: p-6Y-insulin receptor [endosome membrane] + 12 H2O [cytosol]
Outputs: insulin receptor [endosome membrane] + 12 Pi [cytosol]
Catalyst: PTPN1, PTPRF [endosome membrane], protein tyrosine phosphatase activity (EC 3.1.3.48)
Where:
  insulin receptor = complex of 2 INSR(763-1382), 2 INSR(28-758)
  PTPN1, PTPRF = any of PTPN1, PTPRF
Evidence (PubMed): 18406720, 9609117, 16271887, 8995282
Leads to: step 5

Reaction 5: Re-integration of insulin receptor into plasma membrane
The endosome fuses with the plasma membrane allowing the insulin receptor to re-integrate there. Any degraded insulin remnants which remained in the endosome are also expelled (The majority having been excreted into the cytoplasm and secreted out of the cell via other mechanisms).
The cycle is complete with the dephosphorylated receptor now back in the plasma membrane available to bind the next insulin molecule presented to it. There is some insulin receptor degradation over time when damaged insulin receptors are not recycled but fuse instead with the lysosomes where they are degraded. However the majority of insulin receptors are recycled back to the plasma membrane with greater than 95% efficiency.
Inputs: insulin receptor [endosome membrane]
Outputs: Insulin receptor [plasma membrane]
Where:
  Insulin receptor = complex of 2 INSR(28-758), 2 INSR(763-1382)
Evidence (PubMed): 2986535
Leads on, in another pathway, to: Insulin binds the insulin receptor (in Signaling by Insulin receptor)

Reaction 6: Insulin degradation (degradation)
IDE dimer in the endosome lumen catalyzes the processive degradation of insulin into multiple inactive fragments (Manolopoulou et al. 2009; Zhang et al. 2018)
Insulin released into the endosome is rapidly degraded.
Two enzymes known to be present in liver parenchymal cells, insulin-degrading enzyme (IDE) and cathepsin D (CTSD) degrade insulin efficiently in vitro, and both are annotated as candidate catalysts of this reaction. The identity of the enzyme or enzymes mediating this degradation in vivo remains controversial, however. By a variety of immunological and enzymological criteria, catalytically active material from rat liver fractions exhibited properties distinct from those expected for insulin-degrading enzyme (IDE) (Authier et al. 1994), indistinguishable from those expected for cathepsin D (CTSD), and sufficient to account for the insulin-degrading activity in these fractions (Authier et al. 2002). Nevertheless, IDE deficiency in vivo is associated with abnormal insulin turnover, IDE is present at low levels in endosomes and biochemical studies indicate that IDE efficiently degrades insulin (Shen et al. 2006; Manopoulou et al. 2009; Zhang et al. 2018).
The active form of IDE is a dimer with one Zn++ bound to each protein subunit (Li et al. 2006).
Inputs: insulin
Location: endosome lumen
Catalyst: IDE, CTSD, endopeptidase activity (active unit: CTSD dimer, IDE:Zn++)
Where:
  IDE, CTSD = any of CTSD dimer, IDE dimer
  CTSD dimer = complex of CTSD(169-412), CTSD(65-161)
  IDE dimer = complex of 2 IDE:Zn++
  IDE:Zn++ = complex of Zn2+, IDE
Evidence (PubMed): 19321446, 29596046, 11779865, 16574064, 17051221, 8300632

Participating genes (30): ATP6AP1, ATP6V0A1, ATP6V0A2, ATP6V0A4, ATP6V0B, ATP6V0C, ATP6V0D1, ATP6V0D2, ATP6V0E1, ATP6V0E2, ATP6V1A, ATP6V1B1, ATP6V1B2, ATP6V1C1, ATP6V1C2, ATP6V1D, ATP6V1E1, ATP6V1E2, ATP6V1F, ATP6V1G1, ATP6V1G2, ATP6V1G3, ATP6V1H, CTSD, IDE, INS, INSR, PTPN1, PTPRF, TCIRG1